Malonyl-CoA biosynthesis in Shigella boydii serotype 18 (strain CDC 3083-94 / BS512)

Class: Lipid metabolism

Sub-pathway: malonyl-CoA from acetyl-CoA
Step 1 of 1: Acetyl-coenzyme A carboxylase carboxyl transferase subunit alpha, gene accA (SbBS512_E0178), UniProt B2U328, EC 2.1.3.15
  N(6)-carboxybiotinyl-L-lysyl-[protein] + acetyl-CoA = N(6)-biotinyl-L-lysyl-[protein] + malonyl-CoA [RHEA:54728]
  Location: Cytoplasm
  Evidence for the pathway: by sequence model
Step 1 of 1: Acetyl-coenzyme A carboxylase carboxyl transferase subunit beta, gene accD (SbBS512_E2694), UniProt B2TW98, EC 2.1.3.15
  N(6)-carboxybiotinyl-L-lysyl-[protein] + acetyl-CoA = N(6)-biotinyl-L-lysyl-[protein] + malonyl-CoA [RHEA:54728]
  Cofactors: Zn(2+)
  Location: Cytoplasm
  Evidence for the pathway: by sequence model
